Causal activity model. Organism: Danio rerio.

1. activity of ezh2 [mutant phenotype: PMID 39358471]
   is causally upstream of or within pronephric nephron tubule morphogenesis [mutant phenotype: PMID 39358471]

Gene products: ezh2

Model: Pronephric nephron tubule morphogenesis enabled by ezh2 Drer